EC 2.3.1.223: 3-oxo-5,6-didehydrosuberyl-CoA thiolase

Reaction catalysed:
- 2,3-didehydroadipoyl-CoA + acetyl-CoA = 3-oxo-5,6-didehydrosuberyl-CoA + CoA
Comments:
- The enzyme acts in the opposite direction.
- The enzymes from the bacteria Escherichia coli and Pseudomonas sp. Y2 also have the activity of EC 2.3.1.174.
- Formerly EC 2.3.1.n11.
Class: Transferases (EC 2.-.-.-) > Acyltransferases (EC 2.3.-.-) > Transferring groups other than amino-acyl groups (EC 2.3.1.-)
Rhea reactions: 2,3-didehydroadipoyl-CoA + acetyl-CoA = 3-oxo-5,6-didehydrosuberyl-CoA + CoA (RHEA:34799)
Pathways recorded on its proteins:
- Aromatic compound metabolism; phenylacetate degradation (1)

Swiss-Prot proteins (1 in 1 organisms):
- Escherichia coli (strain K12): paaJ (P0C7L2)
